IRS1: innate immunity interactions
Curated in InnateDB. Organism: Homo sapiens.

APP physically associates with IRS1 (physical association). protein array, PMID 21832049